16S rRNA (cytosine(1402)-N(4))-methyltransferase
Rhea reaction RHEA:42928 (part 1 of 4)

Enzyme classification: EC 2.1.1.199, 16S rRNA (cytosine(1402)-N(4))-methyltransferase
Equation: cytidine(1402) in 16S rRNA + S-adenosyl-L-methionine = N(4)-methylcytidine(1402) in 16S rRNA + S-adenosyl-L-homocysteine + H(+)
Participants:
- cytidine(1402) in 16S rRNA: GENERIC:10286; reactive part CMP residue (CHEBI:82748, position 1402)
- S-adenosyl-L-methionine [S-adenosyl-L-methionine zwitterion]: CHEBI:59789; formula C15H23N6O5S, charge 1; SMILES C[S+](CC[C@H]([NH3+])C(=O)[O-])C[C@H]1O[C@@H](n2cnc3c(N)ncnc32)[C@H](O)[C@@H]1O
- N(4)-methylcytidine(1402) in 16S rRNA: GENERIC:10287; reactive part N(4)-methylcytidine 5'-phosphate residue (CHEBI:74506, position 1402)
- S-adenosyl-L-homocysteine [S-adenosyl-L-homocysteine zwitterion]: CHEBI:57856; formula C14H20N6O5S, charge 0; SMILES Nc1ncnc2c1ncn2[C@@H]1O[C@H](CSCC[C@H]([NH3+])C(=O)[O-])[C@@H](O)[C@H]1O
- H(+) [hydron]: CHEBI:15378; formula H, charge 1; SMILES [H+]
Reaction SMILES (left to right): *O[C@H]1[C@@H](O)[C@H](N2C=CC(N)=NC2=O)O[C@@H]1COP(*)(=O)[O-].C[S+](CC[C@H]([NH3+])C(=O)[O-])C[C@H]1O[C@@H](N2C=NC3=C2N=CN=C3N)[C@H](O)[C@@H]1O>>*O[C@H]1[C@@H](O)[C@H](N2C=CC(NC)=NC2=O)O[C@@H]1COP(*)(=O)[O-].NC1=NC=NC2=C1N=CN2[C@@H]1O[C@H](CSCC[C@H]([NH3+])C(=O)[O-])[C@@H](O)[C@H]1O.[H+]
Status: approved, chemically balanced.
Gene Ontology function: GO:0071424 rRNA (cytosine-N4-)-methyltransferase activity
Cross-references: EcoCyc RXN-11638; MetaCyc RXN-11638
Specific form of: a cytidine in rRNA + S-adenosyl-L-methionine = an N(4)-methylcytidine in rRNA + S-adenosyl-L-homocysteine + H(+) (RHEA:62520)

Enzymes curated in Swiss-Prot (840 proteins, 836 organisms):
- Escherichia coli (strain K12): rsmH, Ribosomal RNA small subunit methyltransferase H (P60390; experimental; PMID:19965768)
- Acaryochloris marina (strain MBIC 11017): rsmH, Ribosomal RNA small subunit methyltransferase H (B0BYK8; by sequence model)
- Acetivibrio thermocellus (strain ATCC 27405 / DSM 1237 / JCM 9322 / NBRC 103400 / NCIMB 10682 / NRRL B-4536 / VPI 7372) (Clostridium thermocellum): rsmH, Ribosomal RNA small subunit methyltransferase H (A3DE34; by sequence model)
- Acholeplasma laidlawii (strain PG-8A): rsmH1, Ribosomal RNA small subunit methyltransferase H 1 (A9NFP3; by sequence model); rsmH2, Ribosomal RNA small subunit methyltransferase H 2 (A9NGP8; by sequence model)
- Acidiphilium cryptum (strain JF-5): rsmH, Ribosomal RNA small subunit methyltransferase H (A5FUK2; by sequence model)
- Acidithiobacillus ferrooxidans (strain ATCC 23270 / DSM 14882 / CIP 104768 / NCIMB 8455) (Ferrobacillus ferrooxidans (strain ATCC 23270)): rsmH, Ribosomal RNA small subunit methyltransferase H (B7J3W0; by sequence model)
- Acidithiobacillus ferrooxidans (strain ATCC 53993 / BNL-5-31) (Leptospirillum ferrooxidans (ATCC 53993)): rsmH, Ribosomal RNA small subunit methyltransferase H (B5ELD1; by sequence model)
- Acidobacterium capsulatum (strain ATCC 51196 / DSM 11244 / BCRC 80197 / JCM 7670 / NBRC 15755 / NCIMB 13165 / 161): rsmH, Ribosomal RNA small subunit methyltransferase H (C1F466; by sequence model)
- Acidothermus cellulolyticus (strain ATCC 43068 / DSM 8971 / 11B): rsmH, Ribosomal RNA small subunit methyltransferase H (A0LTL5; by sequence model)
- Acidovorax ebreus (strain TPSY) (Diaphorobacter sp. (strain TPSY)): rsmH, Ribosomal RNA small subunit methyltransferase H (B9MFS0; by sequence model)
- Acidovorax sp. (strain JS42): rsmH, Ribosomal RNA small subunit methyltransferase H (A1WC14; by sequence model)
- Acinetobacter baumannii (strain AB0057): rsmH, Ribosomal RNA small subunit methyltransferase H (B7IAX1; by sequence model)
- Acinetobacter baumannii (strain AB307-0294): rsmH, Ribosomal RNA small subunit methyltransferase H (B7GVN1; by sequence model)
- Acinetobacter baumannii (strain ACICU): rsmH, Ribosomal RNA small subunit methyltransferase H (B2I0K7; by sequence model)
- Acinetobacter baumannii (strain ATCC 17978 / DSM 105126 / CIP 53.77 / LMG 1025 / NCDC KC755 / 5377): rsmH, Ribosomal RNA small subunit methyltransferase H (A3M9K5; by sequence model)
- Acinetobacter baumannii (strain AYE): rsmH, Ribosomal RNA small subunit methyltransferase H (B0V8N7; by sequence model)
- Acinetobacter baumannii (strain SDF): rsmH, Ribosomal RNA small subunit methyltransferase H (B0VPF9; by sequence model)
- Acinetobacter baylyi (strain ATCC 33305 / BD413 / ADP1): rsmH, Ribosomal RNA small subunit methyltransferase H (Q6F7D1; by sequence model)
- Actinobacillus pleuropneumoniae serotype 3 (strain JL03): rsmH, Ribosomal RNA small subunit methyltransferase H (B0BRG9; by sequence model)
- Actinobacillus pleuropneumoniae serotype 5b (strain L20): rsmH, Ribosomal RNA small subunit methyltransferase H (A3MY82; by sequence model)
- Actinobacillus pleuropneumoniae serotype 7 (strain AP76): rsmH, Ribosomal RNA small subunit methyltransferase H (B3GZK0; by sequence model)
- Actinobacillus succinogenes (strain ATCC 55618 / DSM 22257 / CCUG 43843 / 130Z): rsmH, Ribosomal RNA small subunit methyltransferase H (A6VQP1; by sequence model)
- Aeromonas hydrophila subsp. hydrophila (strain ATCC 7966 / DSM 30187 / BCRC 13018 / CCUG 14551 / JCM 1027 / KCTC 2358 / NCIMB 9240 / NCTC 8049): rsmH, Ribosomal RNA small subunit methyltransferase H (A0KPY0; by sequence model)
- Aeromonas salmonicida (strain A449): rsmH, Ribosomal RNA small subunit methyltransferase H (A4SI48; by sequence model)
- Afipia carboxidovorans (strain ATCC 49405 / DSM 1227 / KCTC 32145 / OM5) (Oligotropha carboxidovorans): rsmH, Ribosomal RNA small subunit methyltransferase H (B6JCF0; by sequence model)
- Agathobacter rectalis (strain ATCC 33656 / DSM 3377 / JCM 17463 / KCTC 5835 / VPI 0990) (Eubacterium rectale): rsmH1, Ribosomal RNA small subunit methyltransferase H 1 (C4ZBW8; by sequence model); rsmH2, Ribosomal RNA small subunit methyltransferase H 2 (C4ZD30; by sequence model)
- Aggregatibacter aphrophilus (strain NJ8700) (Haemophilus aphrophilus): rsmH, Ribosomal RNA small subunit methyltransferase H (C6AKG2; by sequence model)
- Agrobacterium fabrum (strain C58 / ATCC 33970) (Agrobacterium tumefaciens (strain C58)): rsmH, Ribosomal RNA small subunit methyltransferase H (P58745; by sequence model)
- Albidiferax ferrireducens (strain ATCC BAA-621 / DSM 15236 / T118) (Rhodoferax ferrireducens): rsmH, Ribosomal RNA small subunit methyltransferase H (Q21SW1; by sequence model)
- Alcanivorax borkumensis (strain ATCC 700651 / DSM 11573 / NCIMB 13689 / SK2): rsmH, Ribosomal RNA small subunit methyltransferase H (Q0VS10; by sequence model)
- Aliarcobacter butzleri (strain RM4018) (Arcobacter butzleri): rsmH, Ribosomal RNA small subunit methyltransferase H (A8EUF3; by sequence model)
- Aliivibrio fischeri (strain ATCC 700601 / ES114) (Vibrio fischeri): rsmH, Ribosomal RNA small subunit methyltransferase H (Q5E2P2; by sequence model)
- Aliivibrio fischeri (strain MJ11) (Vibrio fischeri): rsmH, Ribosomal RNA small subunit methyltransferase H (B5FB43; by sequence model)
- Aliivibrio salmonicida (strain LFI1238) (Vibrio salmonicida (strain LFI1238)): rsmH, Ribosomal RNA small subunit methyltransferase H (B6ELI3; by sequence model)
- Alkalilimnicola ehrlichii (strain ATCC BAA-1101 / DSM 17681 / MLHE-1): rsmH, Ribosomal RNA small subunit methyltransferase H (Q0A6J4; by sequence model)
- Alkaliphilus metalliredigens (strain QYMF): rsmH1, Ribosomal RNA small subunit methyltransferase H 1 (A6TS69; by sequence model); rsmH2, Ribosomal RNA small subunit methyltransferase H 2 (A6TUM7; by sequence model)
- Alkaliphilus oremlandii (strain OhILAs) (Clostridium oremlandii (strain OhILAs)): rsmH, Ribosomal RNA small subunit methyltransferase H (A8MH28; by sequence model)
- Alteromonas mediterranea (strain DSM 17117 / CIP 110805 / LMG 28347 / Deep ecotype): rsmH, Ribosomal RNA small subunit methyltransferase H (B4RWY7; by sequence model)
- Amoebophilus asiaticus (strain 5a2): rsmH, Ribosomal RNA small subunit methyltransferase H (B3ESS3; by sequence model)
- Anaeromyxobacter dehalogenans (strain 2CP-C): rsmH, Ribosomal RNA small subunit methyltransferase H (Q2IG17; by sequence model)
- Anaeromyxobacter dehalogenans (strain ATCC BAA-258 / DSM 21875 / 2CP-1): rsmH, Ribosomal RNA small subunit methyltransferase H (B8J8E0; by sequence model)
- Anaeromyxobacter sp. (strain Fw109-5): rsmH, Ribosomal RNA small subunit methyltransferase H (A7HH59; by sequence model)
- Anaeromyxobacter sp. (strain K): rsmH, Ribosomal RNA small subunit methyltransferase H (B4UER3; by sequence model)
- Anaplasma marginale (strain Florida): rsmH, Ribosomal RNA small subunit methyltransferase H (B9KIK0; by sequence model)
- Anaplasma marginale (strain St. Maries): rsmH, Ribosomal RNA small subunit methyltransferase H (Q5PAS3; by sequence model)
- Anaplasma phagocytophilum (strain HZ): rsmH, Ribosomal RNA small subunit methyltransferase H (Q2GK29; by sequence model)
- Anoxybacillus flavithermus (strain DSM 21510 / WK1): rsmH, Ribosomal RNA small subunit methyltransferase H (B7GGJ0; by sequence model)
- Aquifex aeolicus (strain VF5): rsmH, Ribosomal RNA small subunit methyltransferase H (O67721; by sequence model)
- Aromatoleum aromaticum (strain DSM 19018 / LMG 30748 / EbN1) (Azoarcus sp. (strain EbN1)): rsmH, Ribosomal RNA small subunit methyltransferase H (Q5P6Y9; by sequence model)
- Arthrobacter sp. (strain FB24): rsmH, Ribosomal RNA small subunit methyltransferase H (A0JV86; by sequence model)
- Aster yellows witches'-broom phytoplasma (strain AYWB): rsmH, Ribosomal RNA small subunit methyltransferase H (Q2NIH4; by sequence model)
- Azoarcus olearius: rsmH, Ribosomal RNA small subunit methyltransferase H (A1K3T8; by sequence model)
- Azobacteroides pseudotrichonymphae genomovar. CFP2: rsmH, Ribosomal RNA small subunit methyltransferase H (B6YS33; by sequence model)
- Azorhizobium caulinodans (strain ATCC 43989 / DSM 5975 / JCM 20966 / LMG 6465 / NBRC 14845 / NCIMB 13405 / ORS 571): rsmH, Ribosomal RNA small subunit methyltransferase H (A8HZ68; by sequence model)
- Azotobacter vinelandii (strain DJ / ATCC BAA-1303): rsmH, Ribosomal RNA small subunit methyltransferase H (C1DQ91; by sequence model)
- Bacillus anthracis: rsmH, Ribosomal RNA small subunit methyltransferase H (Q81WC3; by sequence model)
- Bacillus anthracis (strain A0248): rsmH, Ribosomal RNA small subunit methyltransferase H (C3P688; by sequence model)
- Bacillus anthracis (strain CDC 684 / NRRL 3495): rsmH, Ribosomal RNA small subunit methyltransferase H (C3L6F3; by sequence model)
- Bacillus cereus (strain 03BB102): rsmH, Ribosomal RNA small subunit methyltransferase H (C1EPT2; by sequence model)
- Bacillus cereus (strain AH187): rsmH, Ribosomal RNA small subunit methyltransferase H (B7HM39; by sequence model)
- Bacillus cereus (strain AH820): rsmH, Ribosomal RNA small subunit methyltransferase H (B7JK06; by sequence model)
- Bacillus cereus (strain ATCC 10987 / NRS 248): rsmH, Ribosomal RNA small subunit methyltransferase H (P62468; by sequence model)
- Bacillus cereus (strain ATCC 14579 / DSM 31 / CCUG 7414 / JCM 2152 / NBRC 15305 / NCIMB 9373 / NCTC 2599 / NRRL B-3711): rsmH, Ribosomal RNA small subunit methyltransferase H (Q819P8; by sequence model)
- Bacillus cereus (strain B4264): rsmH, Ribosomal RNA small subunit methyltransferase H (B7H6Q4; by sequence model)
- Bacillus cereus (strain G9842): rsmH, Ribosomal RNA small subunit methyltransferase H (B7IVF3; by sequence model)
- Bacillus cereus (strain Q1): rsmH, Ribosomal RNA small subunit methyltransferase H (B9IVZ5; by sequence model)
- Bacillus cereus (strain ZK / E33L): rsmH, Ribosomal RNA small subunit methyltransferase H (Q636A8; by sequence model)
- Bacillus cytotoxicus (strain DSM 22905 / CIP 110041 / 391-98 / NVH 391-98): rsmH, Ribosomal RNA small subunit methyltransferase H (A7GRP4; by sequence model)
- Bacillus licheniformis (strain ATCC 14580 / DSM 13 / JCM 2505 / CCUG 7422 / NBRC 12200 / NCIMB 9375 / NCTC 10341 / NRRL NRS-1264 / Gibson 46): rsmH, Ribosomal RNA small subunit methyltransferase H (Q65JY8; by sequence model)
- Bacillus mycoides (strain KBAB4) (Bacillus weihenstephanensis): rsmH, Ribosomal RNA small subunit methyltransferase H (A9VU80; by sequence model)
- Bacillus pumilus (strain SAFR-032): rsmH, Ribosomal RNA small subunit methyltransferase H (A8FCX3; by sequence model)
- Bacillus subtilis (strain 168): rsmH, Ribosomal RNA small subunit methyltransferase H (Q07876; by sequence model)
- Bacillus thuringiensis (strain Al Hakam): rsmH, Ribosomal RNA small subunit methyltransferase H (A0RHT9; by sequence model)
- Bacillus thuringiensis subsp. konkukian (strain 97-27): rsmH, Ribosomal RNA small subunit methyltransferase H (Q6HEP6; by sequence model)
- Bacillus velezensis (strain DSM 23117 / BGSC 10A6 / LMG 26770 / FZB42) (Bacillus amyloliquefaciens subsp. plantarum): rsmH, Ribosomal RNA small subunit methyltransferase H (A7Z4D7; by sequence model)
- Bacteroides fragilis (strain ATCC 25285 / DSM 2151 / CCUG 4856 / JCM 11019 / LMG 10263 / NCTC 9343 / Onslow / VPI 2553 / EN-2): rsmH, Ribosomal RNA small subunit methyltransferase H (Q5LIJ0; by sequence model)
- Bacteroides fragilis (strain YCH46): rsmH, Ribosomal RNA small subunit methyltransferase H (Q64ZL4; by sequence model)
- Bacteroides thetaiotaomicron (strain ATCC 29148 / DSM 2079 / JCM 5827 / CCUG 10774 / NCTC 10582 / VPI-5482 / E50): rsmH, Ribosomal RNA small subunit methyltransferase H (Q8A251; by sequence model)
- Bartonella bacilliformis (strain ATCC 35685 / KC583 / Herrer 020/F12,63): rsmH, Ribosomal RNA small subunit methyltransferase H (A1UTD3; by sequence model)
- Bartonella grahamii (strain as4aup): rsmH, Ribosomal RNA small subunit methyltransferase H (C6AEK6; by sequence model)
- Bartonella henselae (strain ATCC 49882 / DSM 28221 / CCUG 30454 / Houston 1) (Rochalimaea henselae): rsmH, Ribosomal RNA small subunit methyltransferase H (Q6G2P7; by sequence model)
- Bartonella quintana (strain Toulouse) (Rochalimaea quintana): rsmH, Ribosomal RNA small subunit methyltransferase H (Q6G116; by sequence model)
- Bartonella tribocorum (strain DSM 28219 / CCUG 45778 / CIP 105476 / IBS 506): rsmH, Ribosomal RNA small subunit methyltransferase H (A9IWB6; by sequence model)
- Baumannia cicadellinicola subsp. Homalodisca coagulata: rsmH, Ribosomal RNA small subunit methyltransferase H (Q1LSW0; by sequence model)
- Bdellovibrio bacteriovorus (strain ATCC 15356 / DSM 50701 / NCIMB 9529 / HD100): rsmH, Ribosomal RNA small subunit methyltransferase H (P62469; by sequence model)
- Beijerinckia indica subsp. indica (strain ATCC 9039 / DSM 1715 / NCIMB 8712): rsmH, Ribosomal RNA small subunit methyltransferase H (B2IGF2; by sequence model)
- Beutenbergia cavernae (strain ATCC BAA-8 / DSM 12333 / CCUG 43141 / JCM 11478 / NBRC 16432 / NCIMB 13614 / HKI 0122): rsmH, Ribosomal RNA small subunit methyltransferase H (C5BW67; by sequence model)
- Bifidobacterium adolescentis (strain ATCC 15703 / DSM 20083 / NCTC 11814 / E194a): rsmH, Ribosomal RNA small subunit methyltransferase H (A1A2F7; by sequence model)
- Bifidobacterium animalis subsp. lactis (strain AD011): rsmH, Ribosomal RNA small subunit methyltransferase H (B8DSU7; by sequence model)
- Bifidobacterium animalis subsp. lactis (strain Bl-04 / DGCC2908 / RB 4825 / SD5219): rsmH, Ribosomal RNA small subunit methyltransferase H (C6A8W4; by sequence model)
- Bifidobacterium animalis subsp. lactis (strain DSM 10140 / CCUG 37979 / JCM 10602 / LMG 18314 / NRRL B-41405 / UR1): rsmH, Ribosomal RNA small subunit methyltransferase H (C6AJH2; by sequence model)
- Bifidobacterium longum (strain DJO10A): rsmH, Ribosomal RNA small subunit methyltransferase H (B3DQM3; by sequence model)
- Bifidobacterium longum (strain NCC 2705): rsmH, Ribosomal RNA small subunit methyltransferase H (Q8G4R0; by sequence model)
- Bifidobacterium longum subsp. infantis (strain ATCC 15697 / DSM 20088 / JCM 1222 / NCTC 11817 / S12): rsmH, Ribosomal RNA small subunit methyltransferase H (B7GQ70; by sequence model)
- Blochmanniella floridana: rsmH, Ribosomal RNA small subunit methyltransferase H (Q7VQJ5; by sequence model)
- Blochmanniella pennsylvanica (strain BPEN): rsmH, Ribosomal RNA small subunit methyltransferase H (Q493Q9; by sequence model)
- Bordetella avium (strain 197N): rsmH, Ribosomal RNA small subunit methyltransferase H (Q2KVE4; by sequence model)
- Bordetella bronchiseptica (strain ATCC BAA-588 / NCTC 13252 / RB50) (Alcaligenes bronchisepticus): rsmH, Ribosomal RNA small subunit methyltransferase H (Q7WFR5; by sequence model)
- Bordetella parapertussis (strain 12822 / ATCC BAA-587 / NCTC 13253): rsmH, Ribosomal RNA small subunit methyltransferase H (Q7W4A7; by sequence model)
- Bordetella pertussis (strain Tohama I / ATCC BAA-589 / NCTC 13251): rsmH, Ribosomal RNA small subunit methyltransferase H (Q7VUP6; by sequence model)
- Bordetella petrii (strain ATCC BAA-461 / DSM 12804 / CCUG 43448 / CIP 107267 / Se-1111R): rsmH, Ribosomal RNA small subunit methyltransferase H (A9I4S5; by sequence model)
- Borrelia duttonii (strain Ly): rsmH, Ribosomal RNA small subunit methyltransferase H (B5RLD2; by sequence model)
- Borrelia garinii subsp. bavariensis (strain ATCC BAA-2496 / DSM 23469 / PBi) (Borreliella bavariensis): rsmH, Ribosomal RNA small subunit methyltransferase H (Q661V8; by sequence model)
- Borrelia hermsii (strain HS1 / DAH): rsmH, Ribosomal RNA small subunit methyltransferase H (B2S017; by sequence model)
- Borrelia recurrentis (strain A1): rsmH, Ribosomal RNA small subunit methyltransferase H (B5RRC5; by sequence model)
- Borrelia turicatae (strain 91E135): rsmH, Ribosomal RNA small subunit methyltransferase H (A1QZA2; by sequence model)
- Borreliella afzelii (strain PKo) (Borrelia afzelii): rsmH, Ribosomal RNA small subunit methyltransferase H (Q0SNK4; by sequence model)
- Borreliella burgdorferi (strain ATCC 35210 / DSM 4680 / CIP 102532 / B31) (Borrelia burgdorferi): rsmH, Ribosomal RNA small subunit methyltransferase H (O51286; by sequence model)
- Borreliella burgdorferi (strain ZS7) (Borrelia burgdorferi): rsmH, Ribosomal RNA small subunit methyltransferase H (B7J1N4; by sequence model)
- Brachyspira hyodysenteriae (strain ATCC 49526 / WA1): rsmH, Ribosomal RNA small subunit methyltransferase H (C0QWF7; by sequence model)
- Bradyrhizobium diazoefficiens (strain JCM 10833 / BCRC 13528 / IAM 13628 / NBRC 14792 / USDA 110): rsmH, Ribosomal RNA small subunit methyltransferase H (Q89FT9; by sequence model)
- Bradyrhizobium sp. (strain BTAi1 / ATCC BAA-1182): rsmH, Ribosomal RNA small subunit methyltransferase H (A5EPL2; by sequence model)
- Bradyrhizobium sp. (strain ORS 278): rsmH, Ribosomal RNA small subunit methyltransferase H (A4YZL1; by sequence model)
- Brevibacillus brevis (strain 47 / JCM 6285 / NBRC 100599): rsmH, Ribosomal RNA small subunit methyltransferase H (C0ZGB3; by sequence model)
- Brucella abortus (strain 2308): rsmH, Ribosomal RNA small subunit methyltransferase H (Q2YM63; by sequence model)
- Brucella abortus (strain S19): rsmH, Ribosomal RNA small subunit methyltransferase H (B2S6R2; by sequence model)
- Brucella abortus biovar 1 (strain 9-941): rsmH, Ribosomal RNA small subunit methyltransferase H (Q57C70; by sequence model)
- Brucella anthropi (strain ATCC 49188 / DSM 6882 / CCUG 24695 / JCM 21032 / LMG 3331 / NBRC 15819 / NCTC 12168 / Alc 37) (Ochrobactrum anthropi): rsmH, Ribosomal RNA small subunit methyltransferase H (A6WZP8; by sequence model)
- Brucella canis (strain ATCC 23365 / NCTC 10854 / RM-666): rsmH, Ribosomal RNA small subunit methyltransferase H (A9M698; by sequence model)
- Brucella melitensis biotype 1 (strain ATCC 23456 / CCUG 17765 / NCTC 10094 / 16M): rsmH, Ribosomal RNA small subunit methyltransferase H (P65427; by sequence model)
- Brucella melitensis biotype 2 (strain ATCC 23457): rsmH, Ribosomal RNA small subunit methyltransferase H (C0RE78; by sequence model)
- Brucella ovis (strain ATCC 25840 / 63/290 / NCTC 10512): rsmH, Ribosomal RNA small subunit methyltransferase H (A5VRI5; by sequence model)
- Brucella suis (strain ATCC 23445 / NCTC 10510): rsmH, Ribosomal RNA small subunit methyltransferase H (B0CHM8; by sequence model)
- Brucella suis biovar 1 (strain 1330): rsmH, Ribosomal RNA small subunit methyltransferase H (P65428; by sequence model)
- Buchnera aphidicola subsp. Acyrthosiphon pisum (strain 5A): rsmH, Ribosomal RNA small subunit methyltransferase H (B8D922; by sequence model)
- Buchnera aphidicola subsp. Acyrthosiphon pisum (strain APS) (Acyrthosiphon pisum symbiotic bacterium): rsmH, Ribosomal RNA small subunit methyltransferase H (P57319; by sequence model)
- Buchnera aphidicola subsp. Acyrthosiphon pisum (strain Tuc7): rsmH, Ribosomal RNA small subunit methyltransferase H (B8D7C6; by sequence model)
- Buchnera aphidicola subsp. Baizongia pistaciae (strain Bp): rsmH, Ribosomal RNA small subunit methyltransferase H (P59522; by sequence model)
- Buchnera aphidicola subsp. Cinara cedri (strain Cc): rsmH, Ribosomal RNA small subunit methyltransferase H (Q057T6; by sequence model)
- Buchnera aphidicola subsp. Schizaphis graminum (strain Sg): rsmH, Ribosomal RNA small subunit methyltransferase H (O85295; by sequence model)
- Burkholderia ambifaria (strain ATCC BAA-244 / DSM 16087 / CCUG 44356 / LMG 19182 / AMMD) (Burkholderia cepacia (strain AMMD)): rsmH, Ribosomal RNA small subunit methyltransferase H (Q0BIK9; by sequence model)
- Burkholderia ambifaria (strain MC40-6): rsmH, Ribosomal RNA small subunit methyltransferase H (B1YSR6; by sequence model)
- Burkholderia cenocepacia (strain ATCC BAA-245 / DSM 16553 / LMG 16656 / NCTC 13227 / J2315 / CF5610) (Burkholderia cepacia (strain J2315)): rsmH, Ribosomal RNA small subunit methyltransferase H (B4E6K0; by sequence model)
- Burkholderia cenocepacia (strain HI2424): rsmH, Ribosomal RNA small subunit methyltransferase H (A0K478; by sequence model)
- Burkholderia lata (strain ATCC 17760 / DSM 23089 / LMG 22485 / NCIMB 9086 / R18194 / 383): rsmH, Ribosomal RNA small subunit methyltransferase H (Q39JX8; by sequence model)
- Burkholderia mallei (strain ATCC 23344): rsmH, Ribosomal RNA small subunit methyltransferase H (Q62GR9; by sequence model)
- Burkholderia mallei (strain NCTC 10229): rsmH, Ribosomal RNA small subunit methyltransferase H (A2S5V3; by sequence model)
- Burkholderia mallei (strain NCTC 10247): rsmH, Ribosomal RNA small subunit methyltransferase H (A3MR55; by sequence model)
- Burkholderia mallei (strain SAVP1): rsmH, Ribosomal RNA small subunit methyltransferase H (A1V0S6; by sequence model)
- Burkholderia multivorans (strain ATCC 17616 / 249): rsmH, Ribosomal RNA small subunit methyltransferase H (A9AJ24; by sequence model)
- Burkholderia orbicola (strain AU 1054): rsmH, Ribosomal RNA small subunit methyltransferase H (Q1BZH1; by sequence model)
- Burkholderia orbicola (strain MC0-3): rsmH, Ribosomal RNA small subunit methyltransferase H (B1JUW4; by sequence model)
- Burkholderia pseudomallei (strain 1106a): rsmH, Ribosomal RNA small subunit methyltransferase H (A3NZM3; by sequence model)
- Burkholderia pseudomallei (strain 1710b): rsmH, Ribosomal RNA small subunit methyltransferase H (Q3JND0; by sequence model)
- Burkholderia pseudomallei (strain 668): rsmH, Ribosomal RNA small subunit methyltransferase H (A3NDX2; by sequence model)
- Burkholderia pseudomallei (strain K96243): rsmH, Ribosomal RNA small subunit methyltransferase H (Q63QI9; by sequence model)
- Burkholderia thailandensis (strain ATCC 700388 / DSM 13276 / CCUG 48851 / CIP 106301 / E264): rsmH, Ribosomal RNA small subunit methyltransferase H (Q2SZJ1; by sequence model)
- Burkholderia vietnamiensis (strain G4 / LMG 22486) (Burkholderia cepacia (strain R1808)): rsmH, Ribosomal RNA small subunit methyltransferase H (A4JB86; by sequence model)
- Caldanaerobacter subterraneus subsp. tengcongensis (strain DSM 15242 / JCM 11007 / NBRC 100824 / MB4) (Thermoanaerobacter tengcongensis): rsmH, Ribosomal RNA small subunit methyltransferase H (Q8R9F9; by sequence model)
- Caldicellulosiruptor bescii (strain ATCC BAA-1888 / DSM 6725 / KCTC 15123 / Z-1320) (Anaerocellum thermophilum): rsmH, Ribosomal RNA small subunit methyltransferase H (B9MQ93; by sequence model)
- Caldicellulosiruptor saccharolyticus (strain ATCC 43494 / DSM 8903 / Tp8T 6331): rsmH, Ribosomal RNA small subunit methyltransferase H (A4XHZ6; by sequence model)
- Campylobacter concisus (strain 13826): rsmH, Ribosomal RNA small subunit methyltransferase H (A7ZD05; by sequence model)
- Campylobacter curvus (strain 525.92): rsmH, Ribosomal RNA small subunit methyltransferase H (A7GYX6; by sequence model)
- Campylobacter fetus subsp. fetus (strain 82-40): rsmH, Ribosomal RNA small subunit methyltransferase H (A0RNH4; by sequence model)
- Campylobacter hominis (strain ATCC BAA-381 / DSM 21671 / CCUG 45161 / LMG 19568 / NCTC 13146 / CH001A): rsmH, Ribosomal RNA small subunit methyltransferase H (A7I1J3; by sequence model)
- Campylobacter jejuni (strain RM1221): rsmH, Ribosomal RNA small subunit methyltransferase H (Q5HV88; by sequence model)
- Campylobacter jejuni subsp. doylei (strain ATCC BAA-1458 / RM4099 / 269.97): rsmH, Ribosomal RNA small subunit methyltransferase H (A7H4D2; by sequence model)
- Campylobacter jejuni subsp. jejuni serotype O:2 (strain ATCC 700819 / NCTC 11168): rsmH, Ribosomal RNA small subunit methyltransferase H (Q9PPL4; by sequence model)
- Campylobacter jejuni subsp. jejuni serotype O:23/36 (strain 81-176): rsmH, Ribosomal RNA small subunit methyltransferase H (A1VZ48; by sequence model)
- Campylobacter jejuni subsp. jejuni serotype O:6 (strain 81116 / NCTC 11828): rsmH, Ribosomal RNA small subunit methyltransferase H (A8FLC2; by sequence model)
- Campylobacter lari (strain RM2100 / D67 / ATCC BAA-1060): rsmH, Ribosomal RNA small subunit methyltransferase H (B9KD58; by sequence model)
- Carboxydothermus hydrogenoformans (strain ATCC BAA-161 / DSM 6008 / Z-2901): rsmH, Ribosomal RNA small subunit methyltransferase H (Q3AAD7; by sequence model)
- Caulobacter sp. (strain K31): rsmH, Ribosomal RNA small subunit methyltransferase H (B0T839; by sequence model)
- Caulobacter vibrioides (strain ATCC 19089 / CIP 103742 / CB 15) (Caulobacter crescentus): rsmH, Ribosomal RNA small subunit methyltransferase H (Q9RQJ6; by sequence model)
- Caulobacter vibrioides (strain NA1000 / CB15N) (Caulobacter crescentus): rsmH, Ribosomal RNA small subunit methyltransferase H (B8H0A2; by sequence model)
- Cellvibrio japonicus (strain Ueda107) (Pseudomonas fluorescens subsp. cellulosa): rsmH, Ribosomal RNA small subunit methyltransferase H (B3PCM8; by sequence model)
- Cereibacter sphaeroides (strain ATCC 17023 / DSM 158 / JCM 6121 / CCUG 31486 / LMG 2827 / NBRC 12203 / NCIMB 8253 / ATH 2.4.1.) (Rhodobacter sphaeroides): rsmH, Ribosomal RNA small subunit methyltransferase H (Q3J4N3; by sequence model)
- Cereibacter sphaeroides (strain ATCC 17025 / ATH 2.4.3) (Rhodobacter sphaeroides): rsmH, Ribosomal RNA small subunit methyltransferase H (A4WQC5; by sequence model)
- Cereibacter sphaeroides (strain ATCC 17029 / ATH 2.4.9) (Rhodobacter sphaeroides): rsmH, Ribosomal RNA small subunit methyltransferase H (A3PHR7; by sequence model)
- Cereibacter sphaeroides (strain KD131 / KCTC 12085) (Rhodobacter sphaeroides): rsmH, Ribosomal RNA small subunit methyltransferase H (B9KNI8; by sequence model)
- Chelativorans sp. (strain BNC1): rsmH, Ribosomal RNA small subunit methyltransferase H (Q11GR7; by sequence model)
- Chlamydia abortus (strain DSM 27085 / S26/3) (Chlamydophila abortus): rsmH, Ribosomal RNA small subunit methyltransferase H (Q5L6B5; by sequence model)
- Chlamydia caviae (strain ATCC VR-813 / DSM 19441 / 03DC25 / GPIC) (Chlamydophila caviae): rsmH, Ribosomal RNA small subunit methyltransferase H (Q823N6; by sequence model)
- Chlamydia felis (strain Fe/C-56) (Chlamydophila felis): rsmH, Ribosomal RNA small subunit methyltransferase H (Q253Y0; by sequence model)
- Chlamydia muridarum (strain MoPn / Nigg): rsmH, Ribosomal RNA small subunit methyltransferase H (Q9PKC2; by sequence model)
- Chlamydia pneumoniae (Chlamydophila pneumoniae): rsmH, Ribosomal RNA small subunit methyltransferase H (Q9Z8C2; by sequence model)
- Chlamydia trachomatis serovar A (strain ATCC VR-571B / DSM 19440 / HAR-13): rsmH, Ribosomal RNA small subunit methyltransferase H (Q3KM90; by sequence model)
- Chlamydia trachomatis serovar D (strain ATCC VR-885 / DSM 19411 / UW-3/Cx): rsmH, Ribosomal RNA small subunit methyltransferase H (O84274; by sequence model)
- Chlamydia trachomatis serovar L2 (strain ATCC VR-902B / DSM 19102 / 434/Bu): rsmH, Ribosomal RNA small subunit methyltransferase H (B0B7I8; by sequence model)
- Chlamydia trachomatis serovar L2b (strain UCH-1/proctitis): rsmH, Ribosomal RNA small subunit methyltransferase H (B0BBQ3; by sequence model)
- Chlorobaculum parvum (strain DSM 263 / NCIMB 8327) (Chlorobium vibrioforme subsp. thiosulfatophilum): rsmH, Ribosomal RNA small subunit methyltransferase H (B3QLX2; by sequence model)
- Chlorobaculum tepidum (strain ATCC 49652 / DSM 12025 / NBRC 103806 / TLS) (Chlorobium tepidum): rsmH, Ribosomal RNA small subunit methyltransferase H (Q8KGC6; by sequence model)
- Chlorobium chlorochromatii (strain CaD3): rsmH, Ribosomal RNA small subunit methyltransferase H (Q3ANW1; by sequence model)
- Chlorobium limicola (strain DSM 245 / NBRC 103803 / 6330): rsmH, Ribosomal RNA small subunit methyltransferase H (B3EIL6; by sequence model)
- Chlorobium luteolum (strain DSM 273 / BCRC 81028 / 2530) (Pelodictyon luteolum): rsmH, Ribosomal RNA small subunit methyltransferase H (Q3B121; by sequence model)
- Chlorobium phaeobacteroides (strain BS1): rsmH, Ribosomal RNA small subunit methyltransferase H (B3EQC6; by sequence model)
- Chlorobium phaeobacteroides (strain DSM 266 / SMG 266 / 2430): rsmH, Ribosomal RNA small subunit methyltransferase H (A1BJY6; by sequence model)
- Chlorobium phaeovibrioides (strain DSM 265 / 1930) (Prosthecochloris vibrioformis (strain DSM 265)): rsmH, Ribosomal RNA small subunit methyltransferase H (A4SH10; by sequence model)
- Chloroflexus aggregans (strain MD-66 / DSM 9485): rsmH, Ribosomal RNA small subunit methyltransferase H (B8G5X3; by sequence model)
- Chloroflexus aurantiacus (strain ATCC 29364 / DSM 637 / Y-400-fl): rsmH, Ribosomal RNA small subunit methyltransferase H (B9LKK0; by sequence model)
- Chloroflexus aurantiacus (strain ATCC 29366 / DSM 635 / J-10-fl): rsmH, Ribosomal RNA small subunit methyltransferase H (A9WG80; by sequence model)
- Chloroherpeton thalassium (strain ATCC 35110 / GB-78): rsmH, Ribosomal RNA small subunit methyltransferase H (B3QWS9; by sequence model)
- Christiangramia forsetii (strain DSM 17595 / CGMCC 1.15422 / KT0803) (Gramella forsetii): rsmH, Ribosomal RNA small subunit methyltransferase H (A0M534; by sequence model)
- Chromobacterium violaceum (strain ATCC 12472 / DSM 30191 / JCM 1249 / CCUG 213 / NBRC 12614 / NCIMB 9131 / NCTC 9757 / MK): rsmH, Ribosomal RNA small subunit methyltransferase H (Q7NPZ1; by sequence model)
- Chromohalobacter israelensis (strain ATCC BAA-138 / DSM 3043 / CIP 106854 / NCIMB 13768 / 1H11) (Chromohalobacter salexigens): rsmH, Ribosomal RNA small subunit methyltransferase H (Q1QVF9; by sequence model)
- Citrifermentans bemidjiense (strain ATCC BAA-1014 / DSM 16622 / JCM 12645 / Bem) (Geobacter bemidjiensis): rsmH, Ribosomal RNA small subunit methyltransferase H (B5EBP3; by sequence model)
- Citrobacter koseri (strain ATCC BAA-895 / CDC 4225-83 / SGSC4696): rsmH, Ribosomal RNA small subunit methyltransferase H (A8ALL4; by sequence model)
- Clavibacter michiganensis subsp. michiganensis (strain NCPPB 382): rsmH, Ribosomal RNA small subunit methyltransferase H (A5CS59; by sequence model)
- Clavibacter sepedonicus (Clavibacter michiganensis subsp. sepedonicus): rsmH, Ribosomal RNA small subunit methyltransferase H (B0RI49; by sequence model)
- Clostridioides difficile (strain 630) (Peptoclostridium difficile): rsmH, Ribosomal RNA small subunit methyltransferase H (Q182Z2; by sequence model)
- Clostridium acetobutylicum (strain ATCC 824 / DSM 792 / JCM 1419 / IAM 19013 / LMG 5710 / NBRC 13948 / NRRL B-527 / VKM B-1787 / 2291 / W): rsmH, Ribosomal RNA small subunit methyltransferase H (Q97H81; by sequence model)
- Clostridium beijerinckii (strain ATCC 51743 / NCIMB 8052) (Clostridium acetobutylicum): rsmH, Ribosomal RNA small subunit methyltransferase H (A6LTS0; by sequence model)
- Clostridium botulinum (strain 657 / Type Ba4): rsmH, Ribosomal RNA small subunit methyltransferase H (C3KV90; by sequence model)
